Dsc2 (MGI:MGI:103221)
GO-CAM causal activity model. Organism: Mus musculus.

Annotated activities:
- Dsc2 acts causally upstream of or within cellular response to starvation [PMID 23260145]
Other statements:
- Dsc2 (located in adherens junction (part of skin)) [PMID 15775979]
- Dsc2 (located in desmosome (part of mouse)) [PMID 9864371]
- Dsc2 (located in desmosome (part of skin)) [PMID 15775979]